TANK-TRAF2-TRAF3 complex

Organism: Homo sapiens

Subunits
TRAF family member-associated NF-kappa-B activator (TANK, UniProt Q92844). Adapter protein involved in I-kappa-B-kinase (IKK) regulation which constitutively binds TBK1 and IKBKE playing a role in antiviral innate immunity. Acts as a regulator of TRAF function by maintaining them in a latent state. Blocks TRAF2 binding to LMP1 and inhibits LMP1-mediated NF-kappa-B activation. May control negatively TRAF2-mediated NF-kappa-B activation signaled by CD40, TNFR1 and TNFR2.
TNF receptor-associated factor 2 (TRAF2, UniProt Q12933), EC 6.3.2.-. Regulates activation of NF-kappa-B and JNK and plays a central role in the regulation of cell survival and apoptosis. Required for normal antibody isotype switching from IgM to IgG. Has E3 ubiquitin-protein ligase activity and promotes 'Lys-63'-linked ubiquitination of target proteins, such as BIRC3, RIPK1 and TICAM1. Is an essential constituent of several E3 ubiquitin-protein ligase complexes, where it promotes the ubiquitination of target proteins by bringing them into contact with other E3 ubiquitin ligases. Regulates BIRC2 and BIRC3 protein levels by inhibiting their autoubiquitination and subsequent degradation; this does not depend on the TRAF2 RING-type zinc finger domain. Plays a role in mediating activation of NF-kappa-B by EIF2AK2/PKR. In complex with BIRC2 or BIRC3, promotes ubiquitination of IKBKE.
TNF receptor-associated factor 3 (TRAF3, UniProt Q13114), EC 6.3.2.-. Regulates pathways leading to the activation of NF-kappa-B and MAP kinases, and plays a central role in the regulation of B-cell survival. Part of signaling pathways leading to the production of cytokines and interferon. Required for normal antibody isotype switching from IgM to IgG. Plays a role T-cell dependent immune responses. Plays a role in the regulation of antiviral responses. Is an essential constituent of several E3 ubiquitin-protein ligase complexes. May have E3 ubiquitin-protein ligase activity and promote 'Lys-63'-linked ubiquitination of target proteins. Inhibits activation of NF-kappa-B in response to LTBR stimulation. Inhibits TRAF2-mediated activation of NF-kappa-B. Down-regulates proteolytic processing of NFKB2, and thereby inhibits non-canonical activation of NF-kappa-B. Promotes ubiquitination and proteasomal degradation of MAP3K14.